HTN3 (Homo sapiens): relations recorded in Comparative Toxicogenomics Database
Gene-to-gene relations here were derived automatically, often by joining two papers through a shared chemical. They need not mean that one gene acts on the other.

HTN3 catalyses a step that precedes the step catalysed by GPX1 [PMID 8428933, 15184668, 18975018]; GPX2 [PMID 8428933, 18975018]; GSTP1 [PMID 15231573, 18975018]; GSTZ1 [PMID 1846734, 18975018]; MPO [PMID 18975018, 34085520]; SOD1 [PMID 18975018, 19243126]; SOD2 [PMID 18975018, 22429591].
HTN3 changes the state of AKT1 [PMID 18975018, 30296409]; ALB [PMID 18975018, 23246481]; AMY1A [PMID 18975018, 32714076]; APP [PMID 18975018, 22906069, 25211009]; AS3MT [PMID 18975018, 27721063]; ATM [PMID 18975018, 30296409]; ATP7A [PMID 18975018, 21242307]; ATP7B [PMID 18975018, 21242307]; BECN1 [PMID 18975018, 20525898]; BID [PMID 15799720, 16157298, 16647178, 18975018, 21431366]; BRD4 [PMID 18975018, 24759736]; CASP3 [PMID 9989825, 10936186, 12672908, 14505808, 14753751, 15242773 and 34 more]; CASP7 [PMID 18975018, 34077701]; CASP9 [PMID 12626342, 15876423, 18975018, 20878536, 25005833, 25108166 and 3 more]; CAV1 [PMID 18975018, 21705337, 25512378]; CAVIN1 [PMID 18975018, 21705337]; CCL2 [PMID 18303122, 18975018, 26766292, 33491125]; CCL21 [PMID 18975018, 33491125]; CCL25 [PMID 18975018, 33491125]; CCL26 [PMID 18975018, 33491125]; CCL5 [PMID 18975018, 21963154]; CD59 [PMID 12361925, 17045307, 18975018]; CDH1 [PMID 18791180, 18975018]; CDH5 [PMID 18975018, 24211779]; CDKN1A [PMID 18975018, 29486183].
HTN3 changes the state of CEBPB [PMID 9378980, 18975018]; CLU [PMID 18975018, 21242307]; CTNNB1 [PMID 18975018, 24211779]; CXCL1 [PMID 18975018, 33491125]; CXCL5 [PMID 18975018, 33491125]; CXCL6 [PMID 18975018, 33491125]; CXCL8 [PMID 8969274, 15337792, 18975018, 19706323, 20302854, 20457211 and 3 more]; CYCS [PMID 18975018, 20525898]; DKK4 [PMID 18975018, 33491125]; EDN1 [PMID 14623829, 18975018, 20021702]; EIF4E [PMID 9545260, 18975018]; EIF4EBP1 [PMID 9545260, 18975018]; FGF2 [PMID 8849686, 18975018]; FGFR1 [PMID 8849686, 18975018]; FN1 [PMID 15086456, 18975018]; HMGB1 [PMID 17513788, 18975018]; HMOX1 [PMID 18975018, 21552291]; HPRT1 [PMID 7508562, 18975018, 22539617]; HSPA1A [PMID 17513788, 18975018]; ICAM1 [PMID 18975018, 28214884]; IKBKG [PMID 18975018, 30296409]; IL18 [PMID 18951874, 18975018]; IL1B [PMID 18975018, 29274434]; IL1R1 [PMID 16354686, 18975018]; IL22 [PMID 18975018, 33491125].
HTN3 changes the state of IL6 [PMID 9378980, 10022265, 18975018, 19457452, 19706323, 24759736 and 4 more]; IL6ST [PMID 18975018, 33491125]; KEAP1 [PMID 18975018, 25742418]; LHB [PMID 18975018, 33491125]; MAP2K7 [PMID 18975018, 28939911]; MAP3K5 [PMID 18975018, 28939911]; MDM2 [PMID 18975018, 21552291]; MIF [PMID 18975018, 33491125]; MMP2 [PMID 15531749, 18975018]; MMP9 [PMID 15531749, 18975018]; MTOR [PMID 18975018, 30296409]; MYD88 [PMID 16354686, 18975018]; NFE2L2 [PMID 18975018, 24866057, 29486183]; NFKB1 [PMID 9378980, 9973483, 10022265, 11961005, 18975018]; NFKBIA [PMID 18975018, 21347231]; NOS3 [PMID 18975018, 19105596]; NOTCH1 [PMID 18975018, 25108166]; PARP1 [PMID 14505808, 15228596, 15876423, 18975018, 18977016, 19557877 and 12 more]; PIK3C3 [PMID 18975018, 20525898]; PTK2 [PMID 11181820, 11329530, 12177198, 12472888, 12642403, 14505808 and 49 more]; RELA [PMID 9378980, 9973483, 10022265, 11961005, 18975018, 24759736]; SELE [PMID 18975018, 28214884]; SIRT1 [PMID 18975018, 25512378]; SOD1 [PMID 15096637, 15620721, 18975018, 31162603]; SP1 [PMID 18975018, 19105596].
HTN3 changes the state of SPP1 [PMID 18975018, 33491125]; SREBF2 [PMID 18032389, 18975018]; TNF [PMID 7539275, 11726202, 18975018, 19926933, 23691207, 26766292 and 1 more]; TNFRSF1A [PMID 15550384, 18975018, 33491125]; TNFSF13B [PMID 18975018, 33491125]; TP53 [PMID 15242773, 18975018, 21552291]; TRAF6 [PMID 16354686, 18975018]; VCAM1 [PMID 18975018, 28214884]; VDAC1 [PMID 18975018, 20937774, 28343033]; VDAC2 [PMID 18975018, 29229420]; VEGFA [PMID 18975018, 19910455]; XBP1 [PMID 18975018, 23885834].
HTN3 controls consumption of diaziquone [PMID 18975018]; diquat [PMID 18975018]; paraquat [PMID 18975018].
HTN3 controls production of hydrogen peroxide [PMID 18975018].
HTN3 has its state changed by SLC8A1 [PMID 10329968, 21741339].
HTN3 is affected by 2,3,7,8-tetrachlorodibenzodioxine [PMID 21632981]; Arsenic Trioxide [PMID 20458559]; CGP 52608 [PMID 28238834]; aflatoxin B1 [PMID 27153756]; benzo[a]pyrene [PMID 27901495]; nickel atom; valproic acid [PMID 29154799].
HTN3 is in a complex with RORA.